Automatic matches of the figure's words to Homo sapiens gene names (unchecked): FAS

Caption: Construction of the FAEE biosynthetic pathway by introducing WSs sourced from various organisms
Paper: Engineering oleaginous yeast Rhodotorula toruloides for overproduction of fatty acid ethyl esters. Yang Zhang, et al. Biotechnol Biofuels. 2021;14:115. PMC8106135, Fig. 1
Pathway figure: Construction of the FAEE biosynthetic pathway by introducing WSs sourced from various organisms
